Protein-Protein interaction network of the 214 identified proteins: network nodes represent proteins, network edges indicate the strength of data support (STRING v10.5)
Platelet-Derived Microparticles From Obese Individuals: Characterization of Number, Size, Proteomics, and Crosstalk With Cancer and Endothelial Cells. Rosalia Grande, et al. Front Pharmacol. 2019;10:7. PMC6349702, FIGURE 2

Protein-Protein interaction network of the 214 identified proteins: network nodes represent proteins, network edges indicate the strength of data support (STRING v10.5). Proteins associated with “Platelet activation” pathway are highlighted in red.

Possible Homo sapiens genes, matched automatically to the figure's text: GSTO1, STK24, GSTP1, STOM, MTPN, PRD, DCD, MPP1, PNP, UBA1, MDH2, TPM4, IDH2, POLM, PPIA, CLC, RHOA, MAPRE2, PF4, SRC, THBS1, PLEK, RAN, YWHAQ, SELP, HPSE, NAPA, RAB13, RALB, MGLL, NEXN, PPIB, TAGLN, NME1, NME2, NME1-NME2, GER, CAPZB, CNN2, TPM3, AR, LIMS1, PPBP, HLA-Z, HBB, EHD3
